XRN1 (SGD:S000003141)
Organism: Saccharomyces cerevisiae S288C
Type: Gene Ontology causal activity model

Annotated activities:
- XRN1 has 5'-3' RNA exonuclease activity [direct assay: PMID 3545079]
- XRN1 has chromatin binding [direct assay: PMID 23706738]
- XRN1 has eukaryotic initiation factor 4G binding [direct assay: PMID 30899024]
- XRN1 has mRNA binding [high throughput direct assay: PMID 23222640]
- XRN1 acts in positive regulation of transcription elongation by RNA polymerase II [mutant phenotype: PMID 23706738]
- XRN1 acts in rRNA processing [mutant phenotype: PMID 9488433]
- XRN1 acts in traversing start control point of mitotic cell cycle [mutant phenotype: PMID 16240118]
- XRN1 acts in nonfunctional rRNA decay [mutant phenotype: PMID 19481524]
- XRN1 acts in sno(s)RNA processing [genetic interaction: PMID 9488433]
- XRN1 acts in translational initiation [mutant phenotype: PMID 30899024]
- XRN1 acts in positive regulation of transcription initiation by RNA polymerase II [mutant phenotype: PMID 23706738]
- XRN1 acts in nuclear-transcribed mRNA catabolic process, 5'-3' exonucleolytic nonsense-mediated decay [mutant phenotype: PMID 30874502]
- XRN1 acts in tRNA decay [direct assay: PMID 21632824]
- XRN1 acts in negative regulation of macroautophagy (part of cellular response to nitrogen starvation) [mutant phenotype: PMID 29465287]
- XRN1 acts in nuclear-transcribed mRNA catabolic process [mutant phenotype: PMID 24119399]
- XRN1 acts in nuclear-transcribed mRNA catabolic process, nonsense-mediated decay [mutant phenotype: PMID 10848586]
- XRN1 acts in mRNA destabilization [mutant phenotype: PMID 24567736]
Other statements:
- XRN1 (located in P-body) [direct assay: PMID 12730603]
- XRN1 (located in P-body) [direct assay: PMID 25811606]
- XRN1 (located in cytoplasm) [direct assay: PMID 23706738]
- XRN1 (located in cytoplasmic stress granule) [direct assay: PMID 23222640]
- XRN1 (located in eisosome membrane domain/MCC) [direct assay: PMID 25811606]
- XRN1 (located in nucleus) [direct assay: PMID 23706738]